A human disease entry

Genes
  (PITA1) AIP (AHR interacting HSP90 co-chaperone)
  (PITA2) GPR101 (G protein-coupled receptor 101)
  (PITA3) GNAS (GNAS complex locus)
  (PITA4) USP8 (ubiquitin specific peptidase 8)
  (PITA5) CDH23 (cadherin related 23)
  (MEN1) MEN1 (menin 1)
  (MEN4) CDKN1B (cyclin dependent kinase inhibitor 1B)
  (CNC) PRKAR1A (protein kinase cAMP-dependent type I regulatory subunit alpha)
  RASD1 (ras related dexamethasone induced 1)

Pathways
  ErbB signaling pathway (hsa04012)
  Cell cycle (hsa04110)
  Apoptosis (hsa04210)
  Insulin signaling pathway (hsa04910)

Networks
  CRH-ACTH-cortisol signaling (nt06310)

Drugs
  Omeprazole

Name of this disease: Pituitary adenomas
KEGG disease H01102
Category: Neoplasm

Pituitary adenomas are an important and frequently occurring form of intracranial tumor. They are usually benign but can give rise to severe clinical syndromes due to hormonal excess, or to visual/cranial disturbances due to mass effect. The tumor can be clinically nonfunctioning or hormone secreting. Among the latter, prolactin (PRL) and growth hormone (GH)-secreting adenomas are the most common. The majority of pituitary adenomas arise sporadically, although a subset occurs as component tumors of well-characterized familial cancer syndromes, such as multiple endocrine neoplasia (MEN), and Carney complex (CNC).

Parent group
  Cushing syndrome

Subgroups
  Multiple endocrine neoplasia (MEN)
  Carney complex (CNC)
  Familial isolated pituitary adenomas (FIPA)

Classification
  Human diseases in ICD-11 classification > 02 Neoplasms > Benign neoplasms, except of lymphoid, haematopoietic, central nervous system or related tissues > Benign non-mesenchymal neoplasms > 2F37  Benign neoplasm of endocrine glands
  Pathway-based classification of diseases > Endocrine system > nt06310  CRH-ACTH-cortisol signaling

Cross-references
  ICD-11: 2F37.0
  MeSH: D010911
  OMIM: 102200 300943 617686 219090 617540

References
  Tichomirowa MA et al. Familial pituitary adenomas. J Intern Med 266:5-18 (2009) doi:10.1111/j.1365-2796.2009.02109.x
  Xiong Q and Ge W. Gene mutations in Cushing's disease. Biomed Rep 5:277-282 (2016) doi:10.3892/br.2016.729
  Caimari F and Korbonits M. Novel Genetic Causes of Pituitary Adenomas. Clin Cancer Res 22:5030-5042 (2016) doi:10.1158/1078-0432.CCR-16-0452
  Vierimaa O et al. Pituitary adenoma predisposition caused by germline mutations in the AIP gene. Science 312:1228-30 (2006) PMID:16728643 [AIP]
  Trivellin G et al. Gigantism and acromegaly due to Xq26 microduplications and GPR101 mutation. N Engl J Med 371:2363-74 (2014) PMID:25470569 [GPR101]
  Williamson EA et al. G-protein mutations in human pituitary adrenocorticotrophic hormone-secreting adenomas. Eur J Clin Invest 25:128-31 (1995) PMID:7737262 [GNAS]
  Reincke M et al. Mutations in the deubiquitinase gene USP8 cause Cushing's disease. Nat Genet 47:31-8 (2015) PMID:25485838 [USP8]
  Zhang Q et al. Germline Mutations in CDH23, Encoding Cadherin-Related 23, Are Associated with Both Familial and Sporadic Pituitary Adenomas. Am J Hum Genet 100:817-823 (2017) PMID:28413019 [CDH23]
  Chandrasekharappa SC et al. Positional cloning of the gene for multiple endocrine neoplasia-type 1. Science 276:404-7 (1997) PMID:9103196 [MEN1]
  Pellegata NS et al. Germ-line mutations in p27Kip1 cause a multiple endocrine neoplasia syndrome in rats and humans. Proc Natl Acad Sci U S A 103:15558-63 (2006) PMID:17030811 [CDKN1B]
  Kirschner LS et al. Mutations of the gene encoding the protein kinase A type I-alpha regulatory subunit in patients with the Carney complex. Nat Genet 26:89-92 (2000) PMID:10973256 [PRKAR1A]
  Uzilov AV et al. Identification of a novel RASD1 somatic mutation in a USP8-mutated corticotroph adenoma. Cold Spring Harb Mol Case Stud 3:a001602 (2017) PMID:28487882 [RASD1]
